SynGO synapse annotation of Dnm2
Organism: Rattus norvegicus
Type: Gene Ontology causal activity model
Rationale: Figure 1a-b: authors developed an assay to image the surface expressed pool of mGluR5 (GRM5) in live cells and observe agonist-induced mGluR5 internalization in dendritic spines of hippocampal neurons. Figure 1j: the expression of a dominant-negative form of Dynamin2 (DNM2 / Dyn2), Dynamin2-K44A (Dyn2-K44A), reduced agonist-induced internalization of mGluR5 in dendritic spines.. Experimental description: M&M: "Hippocampal cultures were prepared from embryonic day 18 (E18) Janvier Wistar rat brains (both genders) as described in Cunha-Ferreira et al. (2018)."
Gene products: Dnm2

Annotated activities:
1. activity of Dnm2 [PMID 31597090]
   part of: postsynaptic endocytosis (occurs in glutamatergic synapse (part of hippocampal formation)) [PMID 31597090]